Pathway figure: Integration of mitochondrial oxidative and antioxidant pathways by PGC-1A
Paper: Nucleus-encoded regulators of mitochondrial function: integration of respiratory chain expression, nutrient sensing and metabolic stress. Richard C. Scarpulla. Biochim Biophys Acta. ;1819(9-10):1088-1097. PMC3306451, Fig. 2
Possible Homo sapiens genes, matched automatically to the figure's text: SIRT3, PPARA, SIRT1

Caption: Potential integration of mitochondrial oxidative and antioxidant pathways by PGC-1α. PGC-1α gene expression is induced by cAMP signaling through protein kinase A (PKA) phosphorylation of the transcription factor CREB. This pathway is observed upon β-adrenergic receptor activation during thermogenesis in brown fat. PGC-1α is also activated by posttranscriptional phosphorylation by AMPK or by deacetylation by SirT1 in response to nutrient deprivation. Induction or activation of the coactivator can enhance mitochondrial biogenesis and oxidative function through the coactivation of multiple transcription factors involved in respiratory gene expression (green pathway). PGC-1α activation may also promote an antioxidant environment by combining with ERRα in the induction of SirT3, a mitochondrial sirtuin that can trigger ROS detoxification (red pathway).
